# ornithine decarboxylase (Ornithine decarboxylase, inducible, speF, UniProt P24169)

Organism: Escherichia coli K-12
EC: 4.1.1.17
Copies in the complex: 2

## Reactions catalysed
Ornithine + Hydrogen Ion => Putrescine + Carbon dioxide